Ortholog: Bromovirus capsid protein
KEGG ortholog K27008
Symbol: ORF3b

Functional classification
- KEGG Orthology (KO) > Brite Hierarchies > Viral protein families > Viral proteins
- Viral proteins > +ssRNA viruses > Bromovirus

References
- Ahlquist P et al. Complete nucleotide sequence of brome mosaic virus RNA3. J Mol Biol 153:23-38 (1981) PMID:7338913
- Choi YG and Rao AL. Molecular studies on bromovirus capsid protein. VII. Selective packaging on BMV RNA4 by specific N-terminal arginine residuals. Virology 275:207-17 (2000) doi:10.1006/viro.2000.0513
